ZC3H18 (zinc finger CCCH-type containing 18)
Signalling relations curated in SPIKE. Organism: Homo sapiens.

- Upstream: ATM regulates (effect not stated) ZC3H18 by phosphorylation [Bennetzen 2010, PMID 20164059]